Glycolipid metabolism: steps and enzymes across species

Class: Glycolipid metabolism. Curated in 11 organisms.

Members:
- Pancreatic lipase-related protein 2 (EC 3.1.1.26, 3.1.1.3), 7 proteins: a triacylglycerol + H2O = a diacylglycerol + a fatty acid + H(+); a 1,2-diacyl-3-O-(beta-D-galactosyl)-sn-glycerol + 2 H2O = 3-beta-D-galactosyl-sn-glycerol + 2 a fatty acid + 2 H(+); 1,2,3-tri-(9Z-octadecenoyl)-glycerol + H2O = di-(9Z)-octadecenoylglycerol + (9Z)-octadecenoate + H(+); di-(9Z)-octadecenoylglycerol + H2O = (9Z-octadecenoyl)-glycerol + (9Z)-octadecenoate + H(+); (9Z-octadecenoyl)-glycerol + H2O = glycerol + (9Z)-octadecenoate + H(+); 1-(9Z-octadecenoyl)-glycerol + H2O = glycerol + (9Z)-octadecenoate + H(+); 1,2,3-tripropanoylglycerol + H2O = dipropanoylglycerol + propanoate + H(+); 1,2,3-tributanoylglycerol + H2O = dibutanoylglycerol + butanoate + H(+); 1,2,3-trioctanoylglycerol + H2O = dioctanoylglycerol + octanoate + H(+); 1,2-didecanoylglycerol + H2O = decanoylglycerol + decanoate + H(+); long chain 1,2-diacyl-3-O-beta-D-galactosyl-sn-glycerol + H2O = long chain acyl-3-O-beta-D-galactosyl-sn-glycerol + a fatty acid + H(+); 1,2-dioctanoyl-3-O-beta-D-galactosyl-sn-glycerol + H2O = octanoyl-3-(beta-D-galactosyl)-sn-glycerol + octanoate + H(+); 1,2-didodecanoyl-3-beta-D-galactosyl-sn-glycerol + H2O = dodecanoyl-3-beta-D-galactosyl-sn-glycerol + dodecanoate + H(+); 1-beta-D-galactosyl-2,3-didodecanoyl-sn-glycerol + H2O = 1-beta-D-galactosyl-dodecanoyl-sn-glycerol + dodecanoate + H(+); a 1,2-diacyl-3-O-[alpha-D-galactosyl-(1->6)-beta-D-galactosyl]-sn-glycerol + H2O = acyl-3-O-[alpha-D-galactosyl-(1->6)-beta-D-galactosyl]-sn-glycerol + a fatty acid + H(+); long chain 1,2-diacyl-3-O-[alpha-D-galactosyl-(1->6)-beta-D-galactosyl]-sn-glycerol + H2O = long chain acyl-3-O-[alpha-D-galactosyl-(1->6)-beta-D-galactosyl]-sn-glycerol + a fatty acid + H(+); 1,2-dioctanoyl-3-O-[alpha-D-galactosyl-(1->6)-beta-D-galactosyl]-sn-glycerol + H2O = octanoyl-3-O-[alpha-D-galactosyl-(1->6)-beta-D-galactosyl]-sn-glycerol + octanoate + H(+); 1,2-didodecanoyl-3-O-[alpha-D-galactosyl-(1->6)-beta-D-galactosyl]-sn-glycerol + H2O = dodecanoyl-3-O-[alpha-D-galactosyl-(1->6)-beta-D-galactosyl]-sn-glycerol + dodecanoate + H(+); a 1,2-diacyl-sn-glycero-3-phosphocholine + H2O = a monoacyl-sn-glycero-3-phosphocholine + a fatty acid + H(+)
- Trehalose 2-sulfotransferase (EC 2.8.2.37), 3 proteins: alpha,alpha-trehalose + 3'-phosphoadenylyl sulfate = 2-O-sulfo-alpha,alpha-trehalose + adenosine 3',5'-bisphosphate + H(+)
- Sulfoquinovosidase (EC 3.2.1.199), 1 protein: a 6-sulfo-alpha-D-quinovosyldiacylglycerol + H2O = 6-sulfo-alpha-D-quinovose + a 1,2-diacyl-sn-glycerol; 3-(6-sulfo-alpha-D-quinovosyl)glycerol + H2O = 6-sulfo-alpha-D-quinovose + glycerol
